PMID:30638933 mouse
GO-CAM causal activity model. Organism: Mus musculus.

Activities:
1. activity of Sox13 [direct assay: PMID 30638933]
   happens during: anagen [PMID 30638933]
   occurs in: Hertwig's epithelial root sheath [PMID 30638933]
   postnatal day 0; P0

2. activity of Sox13 [direct assay: PMID 30638933]
   happens during: telogen [PMID 30638933]
   occurs in: hair follicle bulge [PMID 30638933]

3. activity of Sox13 [direct assay: PMID 30638933]
   happens during: anagen [PMID 30638933]
   occurs in: hair outer root sheath [PMID 30638933]

4. activity of Krt14 [direct assay: PMID 30638933]
   happens during: anagen [PMID 30638933]
   occurs in: hair outer root sheath [PMID 30638933]

5. activity of Krt71 [direct assay: PMID 30638933]
   happens during: anagen [PMID 30638933]
   occurs in: hair inner root sheath [PMID 30638933]

6. activity of Krt82 [direct assay: PMID 30638933]
   happens during: anagen [PMID 30638933]
   occurs in: hair cuticle [PMID 30638933]

7. activity of Krt85 [direct assay: PMID 30638933]
   happens during: anagen [PMID 30638933]
   occurs in: hair cortex [PMID 30638933]

8. activity of Sox13 [direct assay: PMID 30638933]
   occurs in: hair follicle [PMID 30638933]

Gene products: Krt14, Krt71, Krt82, Krt85, Sox13